MNXR133160: glutathione transferase

Reaction: (-)-anti-BPDE + glutathione = Glutathione conjugate of (-)-anti-BPDE
Not balanced or not checked.
Compounds:
- (-)-anti-BPDE (MNXM165248; sabiorkM:21094), C20H14O3, charge 0, SMILES O[C@H]1[C@H]2O[C@H]2C2=C3C=CC4=CC=CC5=CC=C(C=C2[C@@H]1O)C3=C45
- glutathione (MNXM490899; chebi:57925), C10H16N3O6S, charge -1, SMILES [NH3+][C@@H](CCC(=O)N[C@@H](CS)C(=O)NCC(=O)[O-])C(=O)[O-]
- Glutathione conjugate of (-)-anti-BPDE (MNXM167826; sabiorkM:21103)
EC numbers: 2.5.1.18 (glutathione transferase)

The same reaction in each source database:
- SABIO-RK 7062: Reduced glutathione + (-)-anti-BPDE = Glutathione conjugate of (-)-anti-BPDE
